MNXR156182: reaction in the MetaNetX namespace

Reaction: Esculetin (MNXM1092960) + D-glucose (MNXM1364061) = esculin (MNXM1363624) + H2O (WATER)
Not balanced or not checked.

The same reaction in each source database:
- BiGG ESCHL: D-Glucose + Esculetin = H2O H2O + Esculin
